MNXR197475: reaction in the MetaNetX namespace

Reaction: S-adenosyl-L-homocysteine (MNXM1102167) + 2 H(+) (MNXM1) + precorrin-8X (MNXM728587) = S-adenosyl-L-methionine (MNXM1363767) + precorrin-7 (MNXM1372591)
Mass and charge balanced.
Compounds:
- S-adenosyl-L-homocysteine (MNXM1102167; chebi:57856), C14H20N6O5S, charge 0, SMILES NC1=NC=NC2=C1N=CN2[C@@H]1O[C@H](CSCC[C@H]([NH3+])C(=O)[O-])[C@@H](O)[C@H]1O
- H(+) (MNXM1; mnx:PROTON), H, charge 1, SMILES [H+]
- precorrin-8X (MNXM728587; chebi:58581), C45H53N4O14, charge -7, SMILES CC1=C(CCC(=O)[O-])C2=N[C@@]1(C)CC1=N/C(=C(/C)C3=N[C@@](C)([C@@H]4N=C(C2C)[C@](C)(CCC(=O)[O-])[C@H]4CC(=O)[O-])[C@@](C)(CC(=O)[O-])[C@@H]3CCC(=O)[O-])[C@@](C)(CC(=O)[O-])[C@@H]1CCC(=O)[O-]
- S-adenosyl-L-methionine (MNXM1363767; chebi:59789), C15H23N6O5S, charge 1, SMILES C[S+](CC[C@H]([NH3+])C(=O)[O-])C[C@H]1O[C@@H](N2C=NC3=C2N=CN=C3N)[C@H](O)[C@@H]1O
- precorrin-7 (MNXM1372591; chebi:71490), C44H52N4O14, charge -6, SMILES CC1=C(CCC(=O)[O-])C2=N[C@@]1(C)CC1=C(CCC(=O)[O-])[C@](C)(CC(=O)[O-])C(=[NH+]1)/C=C1\N[C@@](C)([C@@H]3N=C(C2C)[C@](C)(CCC(=O)[O-])[C@H]3CC(=O)[O-])[C@@](C)(CC(=O)[O-])[C@@H]1CCC(=O)[O-]

The same reaction in each source database:
- MetaCyc RXN-13826: S-adenosyl-L-methionine + precorrin-7 => precorrin-8x + S-adenosyl-L-homocysteine + 2 H+
- Rhea 35387: precorrin-7 + S-adenosyl-L-methionine = precorrin-8X + S-adenosyl-L-homocysteine + 2 H(+)
